Organism: Escherichia coli O6:H1 (strain CFT073 / ATCC 700928 / UPEC)

Sub-pathway: 5-aminolevulinate from L-glutamyl-tRNA(Glu)
Step 1 of 2: Glutamyl-tRNA reductase, gene hemA (c1668), UniProt Q8FI03, EC 1.2.1.70
  (S)-4-amino-5-oxopentanoate + tRNA(Glu) + NADP(+) = L-glutamyl-tRNA(Glu) + NADPH + H(+) [RHEA:12344]
  Function: Catalyzes the NADPH-dependent reduction of glutamyl-tRNA(Glu) to glutamate 1-semialdehyde (GSA).
  Evidence for the pathway: by sequence model
Step 2 of 2: Glutamate-1-semialdehyde 2,1-aminomutase, gene hemL (c0189), UniProt Q8FL16, EC 5.4.3.8
  (S)-4-amino-5-oxopentanoate = 5-aminolevulinate [RHEA:14265]
  Cofactors: pyridoxal 5'-phosphate
  Location: Cytoplasm
  Evidence for the pathway: by sequence model

Sub-pathway: coproporphyrinogen-III from 5-aminolevulinate
Step 2 of 4: Porphobilinogen deaminase, gene hemC (c4724), UniProt Q8FBP1, EC 2.5.1.61
  4 porphobilinogen + H2O = hydroxymethylbilane + 4 NH4(+) [RHEA:13185]
  Cofactors: dipyrromethane
  Function: Tetrapolymerization of the monopyrrole PBG into the hydroxymethylbilane pre-uroporphyrinogen in several discrete steps.
  Evidence for the pathway: by sequence model
Step 4 of 4: Uroporphyrinogen decarboxylase, gene hemE (c4954), UniProt Q8FB74, EC 4.1.1.37
  uroporphyrinogen III + 4 H(+) = coproporphyrinogen III + 4 CO2 [RHEA:19865]
  Location: Cytoplasm
  Function: Catalyzes the decarboxylation of four acetate groups of uroporphyrinogen-III to yield coproporphyrinogen-III.
  Evidence for the pathway: by sequence model

Sub-pathway: protoporphyrinogen-IX from coproporphyrinogen-III (O2 route)
Step 1 of 1: Oxygen-dependent coproporphyrinogen-III oxidase, gene hemF (c2970), UniProt Q8FFA3, EC 1.3.3.3
  coproporphyrinogen III + O2 + 2 H(+) = protoporphyrinogen IX + 2 CO2 + 2 H2O [RHEA:18257]
  Cofactors: Mn(2+)
  Location: Cytoplasm
  Function: Involved in the heme biosynthesis. Catalyzes the aerobic oxidative decarboxylation of propionate groups of rings A and B of coproporphyrinogen-III to yield the vinyl groups in protoporphyrinogen-IX.
  Evidence for the pathway: by sequence model

Sub-pathway: protoporphyrin-IX from protoporphyrinogen-IX
Step 1 of 1: Protoporphyrinogen IX dehydrogenase [quinone], gene hemG (c4797), UniProt P0ACB5, EC 1.3.5.3
  protoporphyrinogen IX + 3 a menaquinone = protoporphyrin IX + 3 a menaquinol [RHEA:27409]
  protoporphyrinogen IX + 3 a ubiquinone = protoporphyrin IX + 3 a ubiquinol [RHEA:63936]
  protoporphyrinogen IX + 3 a quinone = protoporphyrin IX + 3 a quinol [RHEA:65032]
  Cofactors: FMN
  Location: Cell inner membrane; Peripheral membrane protein
  Evidence for the pathway: by sequence model

Pathway: protoporphyrin-IX biosynthesis (porphyrin-containing compound metabolism) in Escherichia coli O6:H1 (strain CFT073 / ATCC 700928 / UPEC).
